Reaction: L-ornithine (MNXM741175) [side 1] = L-ornithine (MNXM741175) [side 2]
Mass and charge balanced. Transport between compartments.
Compounds:
- L-ornithine (MNXM741175; chebi:46911), C5H13N2O2, charge 1, SMILES [NH3+]CCC[C@H]([NH3+])C(=O)[O-]

The same reaction in each source database:
- BiGG: L Ornithine C5H13N2O2 [model boundary] = L Ornithine C5H13N2O2 [extracellular]
- BiGG: Ornithine [model boundary] = Ornithine [extracellular]
- BiGG: Ornithine [cytosol] = Ornithine [extracellular]
- BiGG: Ornithine [chloroplast] = Ornithine [cytosol]
- BiGG: Ornithine [mitochondrion] = Ornithine [cytosol]
- BiGG: Ornithine [periplasm] = Ornithine [extracellular]
- BiGG: L Ornithine C5H13N2O2 [cytosol] = L Ornithine C5H13N2O2 [peroxisome]
- MetaCyc: L-ornithine [inside] => L-ornithine [outside]
- Rhea: L-ornithine(in) = L-ornithine(out)
- SABIO-RK: L-Ornithine [inside] <=> L-Ornithine [outside]
- ModelSEED: Ornithine [inside] = Ornithine [outside]
- ModelSEED: Ornithine [outside] = Ornithine [inside]
- VMH: Ornithine [extracellular] => Ornithine [cytosol]
- VMH: Ornithine [extracellular] => Ornithine [periplasm]
- VMH: Ornithine [periplasm] => Ornithine [cytosol]

Names: Ornithine exchange; Ornithine transport via diffusion; Ornithine transport from the cytosol to the chloroplast; Ornithine transport out of cytosol into the mitochondria; Ornithine transport via diffusion (extracellular to periplasm); Orn-L transport; ornithine transport via diffusion (extracellular to periplasm); EX_orn_e; ORNtex; TRANS-RXN-229.cd; TRANS-RXN-230.cm; ornithine transport via diffusion; transport of l-ornithine (secondary antiport); ORNt

Source identifiers: BiGG EX_orn__L_e, BiGG EX_orn_e, BiGG ORNt, BiGG ORNt_h, BiGG ORNt_m, BiGG ORNtex, BiGG ORNtg, MetaCyc TRANS-RXN-230, Rhea 71199, SABIO-RK 7986, ModelSEED rxn09048, ModelSEED rxn10824, ModelSEED rxn29084, ModelSEED rxn29085, VMH ORNt, VMH ORNtex, VMH ORNtiDF, VMH ORNtpp
MetaNetX MNXR102223
